BT474 Breast Cell Line Long-term ErbB Network (SBML model, repository sybila/biodivine-boolean-models)

Publication: PMID 24970389

Background Despite promising progress in targeted breast cancer therapy, drug resistance remains challenging. The monoclonal antibody drugs trastuzumab and pertuzumab as well as the small molecule inhibitor erlotinib were designed to prevent ErbB-2 and ErbB-1 receptor induced deregulated protein signalling, contributing to tumour progression. The oncogenic potential of ErbB receptors unfolds in case of overexpression or mutations. Dimerisation with other receptors allows to bypass pathway blockades. Our intention is to reconstruct the ErbB network to reveal resistance mechanisms. We used longitudinal proteomic data of ErbB receptors and downstream targets in the ErbB-2 amplified breast cancer cell lines BT474, SKBR3 and HCC1954 treated with erlotinib, trastuzumab or pertuzumab, alone or combined, up to 60 minutes and 30 hours, respectively. In a Boolean modelling approach, signalling networks were reconstructed based on these data in a cell line and time course specific manner, including prior literature knowledge. Finally, we simulated network response to inhibitor combinations to detect signalling nodes reflecting growth inhibition. Results The networks pointed to cell line specific activation patterns of the MAPK and PI3K pathway. In BT474, the PI3K signal route was favoured, while in SKBR3, novel edges highlighted MAPK signalling. In HCC1954, the inferred edges stimulated both pathways. For example, we uncovered feedback loops amplifying PI3K signalling, in line with the known trastuzumab resistance of this cell line. In the perturbation simulations on the short-term networks, we analysed ERK1/2, AKT and p70S6K. The results indicated a pathway specific drug response, driven by the type of growth factor stimulus. HCC1954 revealed an edgetic type of PIK3CA-mutation, contributing to trastuzumab inefficacy. Drug impact on the AKT and ERK1/2 signalling axes is mirrored by effects on RB and RPS6, relating to phenotypic events like cell growth or proliferation. Therefore, we additionally analysed RB and RPS6 in the long-term networks. Conclusions We derived protein interaction models for three breast cancer cell lines. Changes compared to the common reference network hint towards individual characteristics and potential drug resistance mechanisms. Simulation of perturbations were consistent with the experimental data, confirming our combined reverse and forward engineering approach as valuable for drug discovery and personalised medicine.

Compartments: extracellular; cytosol

Species
- pertuzumab: symbol S_5; in extracellular; fixed. Drug pertuzumab
- erlotinib: symbol S_6; in extracellular; fixed. Drug erlotinib
- stimulus: symbol S_16; in extracellular; fixed. Stimulatory node for the models from the paper [1].
- trastuzumab: symbol S_25; in extracellular; fixed. Drug trastuzumab
- CyclinB1: symbol S_1; in cytosol; initial 0; levels 0-1. G2/mitotic-specific cyclin-B1 UniProt ID: P14635
- p38: symbol S_2; in cytosol; initial 0; levels 0-1. MAPK11 = mitogen-activated protein kinase 11 UniProt ID: Q15759 Gene Name: MAPK11
- cRAF: symbol S_3; in cytosol; initial 0; levels 0-1. RAF proto-oncogene serine/threonine-protein kinase aka proto-oncogene c-RAF UniProt ID: P04049
- GSK3a_b: symbol S_4; in cytosol; initial 0; levels 0-1. Glycogen synthase kinase-3 beta UniProt ID: P49841 Glycogen synthase kinase-3 alpha UniProt ID: P49840
- PTEN: symbol S_7; in cytosol; initial 0; levels 0-1. PTEN = phosphatase and tensin homolog UniProt ID: P60484 Gene Name: PTEN Gene ID: 5
- FoxO1_3a: symbol S_8; in cytosol; initial 0; levels 0-1. FoxO1 mutant 3a UniProt ID: Q12778 Gene Name: FoxO1 Gene ID: 2308
- RPS6: symbol S_9; in cytosol; initial 0; levels 0-1. 40S ribosomal protein S6 UniProt ID: P62753 Gene Name: RPS6 Gene ID: 6194
- cJUN: symbol S_10; in cytosol; initial 0; levels 0-1. v-jun sarcoma virus 17 oncogene homolog UniProt ID: P05412 Gene Name: JUN Gene ID: 3725
- ERBB3: symbol S_11; in cytosol; initial 0; levels 0-1. v-erb-b2 erythroblastic leukemia viral oncogene homolog 3 (avian) Receptor tyrosine-protein kinase erbB-3
- ERBB1: symbol S_12; in cytosol; initial 0; levels 0-1. Epidermal growth factor receptor
- Nfkb: symbol S_13; in cytosol; initial 0; levels 0-1. nuclear factor of kappa light polypeptide gene enhancer in B-cells 1 & RELA
- PRAS: symbol S_14; in cytosol; initial 0; levels 0-1. Proline-rich AKT1 substrate 1 UniProt ID: Q96B36
- CyclinD1: symbol S_15; in cytosol; initial 0; levels 0-1
- p70S6K: symbol S_17; in cytosol; initial 0; levels 0-1. Ribosomal protein S6 kinase, 70kDa, polypeptide 1 UniProt ID: P23443
- AKT: symbol S_18; in cytosol; initial 0; levels 0-1. v-akt murine thymoma viral oncogene homolog 1 [Homo sap
- BAX: symbol S_19; in cytosol; initial 0; levels 0-1. BAX represents BAX (or BAK) activation by insertion into the outer membrane of mitochondria and oligomerization [1]. BCL2-associated X protein [
- TSC2: symbol S_20; in cytosol; initial 0; levels 0-1
- ERBB2: symbol S_21; in cytosol; initial 0; levels 0-1. v-erb-b2 erythroblastic leukemia viral oncogene homolog 2, neuro/glioblastoma derived oncogene homolog (avian)
- RB: symbol S_22; in cytosol; initial 0; levels 0-1. Retinoblastoma 1 UniProt ID: P06400 Gene Name: RB1 Gene ID: 5925
- ERK1_2: symbol S_23; in cytosol; initial 0; levels 0-1. Mitogen-activated protein kinase 3 (ERK1) UniProt ID: P27361 Gene Name: MAPK1 Gene ID: 55
- p53: symbol S_24; in cytosol; initial 0; levels 0-1. TP53 = tumor protein p53 UniProt ID: P04637 Gene Name: TP53 Gene ID: 7157

Logical rules
- CyclinB1: level 1 if S_1 = 1 and not (S_24 = 1) or S_12 = 1 and not (S_24 = 1) or S_11 = 1 and not (S_24 = 1); otherwise 0
   inputs: ERBB1 (activates), ERBB3 (activates), CyclinB1 (activates), p53 (inhibits)
   CyclinB1 activates itself [1]. ERBB1 positively regulates CyclinB1 [1]. ERBB3 positively regulates CyclinB1 [1]. p53 inhibits CyclinB1 [1, 2].
- p38: level 1 if S_2 = 1 or S_18 = 1; otherwise 0
   inputs: AKT (activates), p38 (activates)
   p38 positively regulates itself [1]. AKT positively regulates p38 [1, 2].
- cRAF: level 1 if S_12 = 1 and not (S_23 = 1) or S_21 = 1 and not (S_23 = 1) or S_3 = 1 and not (S_23 = 1); otherwise 0
   inputs: cRAF (activates), ERBB1 (activates), ERBB2 (activates), ERK1_2 (inhibits)
   cRAF activates itself [1]. ERBB1 activates cRAF [1, 3, 4]. ERBB2 activates cRAF [1, 3, 4, 5]. ERK1_2 inhibits cRAF [1, 2].
- GSK3a_b: level 1 if S_24 = 1 or S_4 = 1 or S_15 = 1; otherwise 0
   inputs: GSK3a_b (activates), CyclinD1 (activates), p53 (activates)
   GSK3a_b self-regulates [1]. CyclinD1 activates GSK3a_b [1]. p53 activates G
- PTEN: level 1 if S_7 = 1 and not (S_4 = 1); otherwise 0
   inputs: PTEN (activates), GSK3a_b (inhibits)
   PTEN positively regulates itself [1]. GSK3a_b inhibits PTEN [1, 2].
- FoxO1_3a: level 1 if S_8 = 1 and not (S_18 = 1); otherwise 0
   inputs: AKT (inhibits), FoxO1_3a (activates)
   FoxO1_3a self-regulates [1]. AKT inhibits FoxO1_3a [1, 2, 3].
- RPS6: level 1 if S_17 = 1 or S_9 = 1; otherwise 0
   inputs: p70S6K (activates), RPS6 (activates)
   RPS6 activates itself [1]. p70s6k activates RPS6 [1, 2].
- cJUN: level 1 if S_10 = 1 and not (S_4 = 1); otherwise 0
   inputs: GSK3a_b (inhibits), cJUN (activates)
   cJUN activates itself [1]. GSK3a_b inhibits cJUN [1, 2]
- ERBB3: level 1 if S_16 = 1 and not (S_7 = 1 or S_6 = 1 or S_5 = 1) or S_11 = 1 and not (S_7 = 1 or S_6 = 1 or S_5 = 1) or S_9 = 1 and not (S_7 = 1 or S_6 = 1 or S_5 = 1); otherwise 0
   inputs: stimulus (activates), PTEN (inhibits), ERBB3 (activates), erlotinib (inhibits), RPS6 (activates), pertuzumab (inhibits)
   ERBB3 positively regulates itself [1]. Stimulus positively regulates ERBB3 [1]. RPS6 positively regulates ERBB3 [1]. Erlotinib inhibits ERBB3 [1, 2, 3]. Pertuzumab inhibits ERBB3 [1, 4]. PTEN inhibits ERBB3 [1].
- ERBB1: level 1 if S_12 = 1 and not (S_6 = 1 or S_5 = 1) or S_16 = 1 and not (S_6 = 1 or S_5 = 1); otherwise 0
   inputs: ERBB1 (activates), stimulus (activates), erlotinib (inhibits), pertuzumab (inhibits)
   ERBB1 positively regulates itself [1]. Stimulus activates ERBB1 [1]. Erlotinib inhibits ERBB1 [1, 2]. Pertuzumab inhibits ERBB1 [1, 3, 4].
- Nfkb: level 1 if S_13 = 1; otherwise 0
   inputs: Nfkb (activates)
   Nfkb positively regulates itself [1].
- PRAS: level 1 if S_14 = 1 and not (S_18 = 1); otherwise 0
   inputs: PRAS (activates), AKT (inhibits)
   PRAS positively regulates itself [1]. AKT inhibits PRAS [1, 2]
- CyclinD1: level 1 if S_23 = 1 and not (S_4 = 1) or S_18 = 1 and not (S_4 = 1) or S_15 = 1 and not (S_4 = 1) or S_9 = 1 and not (S_4 = 1); otherwise 0
   inputs: AKT (activates), GSK3a_b (inhibits), CyclinD1 (activates), ERK1_2 (activates), RPS6 (activates)
   AKT activates CyclinD1 [1, 2, 3]. ERK1_2 activates CyclinD1 [1, 4]. Cyclin D self-regulates [1]. GSKa_b activates CyclinD1 [1, 3]. RPS6 activates CyclinD1 [1]
- p70S6K: level 1 if S_23 = 1 and not (S_13 = 1 or S_20 = 1 or S_14 = 1) or S_17 = 1 and not (S_13 = 1 or S_20 = 1 or S_14 = 1); otherwise 0
   inputs: PRAS (inhibits), TSC2 (inhibits), Nfkb (inhibits), ERK1_2 (activates), p70S6K (activates)
   ERK1_2 activates p70s6k [1, 2]. p70s6k activates itself [1]. Nfkb inhibits p70s6k [1]. PRAS inhibits p70s6k [1, 3, 4]. TSC2 inhibits p70s6k [1, 5].
- AKT: level 1 if S_18 = 1 and not (S_7 = 1) or S_11 = 1 and not (S_7 = 1) or S_12 = 1 and not (S_7 = 1) or S_21 = 1 and not (S_7 = 1); otherwise 0
   inputs: ERBB1 (activates), PTEN (inhibits), ERBB3 (activates), ERBB2 (activates), AKT (activates)
   AKT activates AKT [1]. ERBB1 activates AKT [1, 2, 3]. ERBB2 activates AKT [1, 4, 5, 6, 7]. ERBB3 activates AKT [1, 6, 7, 8, 9]. PTEN inhibits AKT [1, 10].
- BAX: level 1 if S_19 = 1; otherwise 0
   inputs: BAX (activates)
   BAX activates itself [1].
- TSC2: level 1 if S_20 = 1 and not (S_4 = 1 or S_18 = 1 or S_23 = 1); otherwise 0
   inputs: TSC2 (activates), GSK3a_b (inhibits), AKT (inhibits), ERK1_2 (inhibits)
   TSC2 positively regulates itself [1]. GSK3a_b inhibits TSC2 [1, 2]. AKT inhibits TSC2 [1, 2, 3]. ERK1_2 inhibits TSC2 [1, 4]
- ERBB2: level 1 if S_21 = 1 and not (S_25 = 1 or S_6 = 1 or S_5 = 1) or S_16 = 1 and not (S_25 = 1 or S_6 = 1 or S_5 = 1); otherwise 0
   inputs: stimulus (activates), ERBB2 (activates), erlotinib (inhibits), trastuzumab (inhibits), pertuzumab (inhibits)
   ERBB2 positively regulates itself [1]. Stimulus positively regulates ERBB2 [1]. Erlotinib inhibits ERBB2 [1, 2, 3]. Pertuzumab inhibits ERBB2 [1, 4]. Trastuzumab inhibits ERBB2 [1, 4].
- RB: level 1 if S_22 = 1 and not (S_15 = 1) or S_13 = 1 and not (S_15 = 1); otherwise 0
   inputs: RB (activates), Nfkb (activates), CyclinD1 (inhibits)
   RB activates itself [1]. Nfkb activates Rb [1]. CyclinD1 inhibits Rb [1, 2]
- ERK1_2: level 1 if S_23 = 1 or S_3 = 1; otherwise 0
   inputs: cRAF (activates), ERK1_2 (activates)
   ERK1_2 positively regulates itself [1]. cRAF positively regulates ERK1_2 [1, 2, 3].
- p53: level 1 if S_2 = 1 or S_7 = 1 or S_1 = 1 or S_22 = 1 or S_24 = 1 or S_16 = 1; otherwise 0
   inputs: stimulus (activates), PTEN (activates), RB (activates), CyclinB1 (activates), p38 (activates), p53 (activates)
   CyclinB1 activates p53 [1, 2]. p38activates p53 [1, 3]. p53 activates itself [1]. PTEN activates p53 [1, 4]. RB activates p53 [1, 5]. Stimulus activates p53 [1].